# 1D-myo-inositol 4-phosphate phosphohydrolase
KEGG reaction R01186

## Equation
myo-Inositol 4-phosphate + H2O <=> myo-Inositol + Orthophosphate

## Compounds
* H2O (C00001, H2O)
* Orthophosphate (C00009, H3PO4)
* myo-Inositol (C00137, C6H12O6)
* myo-Inositol 4-phosphate (C03546, C6H13O9P)

## Substrate-product pairs
* myo-Inositol / myo-Inositol 4-phosphate (RC00078)

## Pathways
* Inositol phosphate metabolism (map00562)
* Metabolic pathways (map01100)

## Enzymes
* inositol-phosphate phosphatase (EC 3.1.3.25)

## Orthologs
* myo-inositol-1(or 4)-monophosphatase (IMPA, suhB, K01092): human IMPA1, IMPA2; budding yeast INM2, INM1; Arabidopsis IMPL1; E. coli suhB
* inositol-phosphate phosphatase / L-galactose 1-phosphate phosphatase (VTC4, K10047): Arabidopsis VTC4
* inositol-phosphate phosphatase / L-galactose 1-phosphate phosphatase / histidinol-phosphatase (IMPL2, K18649): Arabidopsis IMPL2

## Cross-references
* RHEA: 30738
